Pathway figure: Differentially expressed genes in the cyclic AMP (cAMP) signaling pathway between mandarin fish in the control group (CG) and the learning group (LG) from a transcriptome analysis
Paper: Social Learning of Acquiring Novel Feeding Habit in Mandarin Fish (Siniperca chuatsi). Jian Peng, et al. Int J Mol Sci. 2019 Sep;20(18):4399. PMC6770103, F5
Automatic matches of the figure's words to Homo sapiens gene names (unchecked): GHRL, HIP1, AMH, RHO, PPARG

Caption: Differentially expressed genes in the cyclic AMP (cAMP) signaling pathway between mandarin fish in the control group (CG) and the learning group (LG) from a transcriptome analysis. The colors of rectangles were shaded according to the different expression (red: The mRNA expression levels of fish in Group LG were significantly higher than those in Group CG (FDR ≤ 0.001, the absolute value of log2 (Ratio) ≥ 1); green: The mRNA expression levels of fish in Group LG were significantly lower than those in Group CG (FDR ≤ 0.001, the absolute value of log2 (Ratio) ≥ 1)).
